Class: transporter

Members:
- B0AT1: SLC6A19 (solute carrier family 6 member 19)
- B0AT2: SLC6A15 (solute carrier family 6 member 15)
- B0AT3: SLC6A18 (solute carrier family 6 member 18)
- NTT5: SLC6A16 (solute carrier family 6 member 16)
- NTT4: SLC6A17 (solute carrier family 6 member 17)
- SIT1: SLC6A20 (solute carrier family 6 member 20)

Target family: Neutral amino acid transporter subfamily